Organism: Haloquadratum walsbyi (strain DSM 16790 / HBSQ001)

Member: Geranylgeranylglyceryl phosphate synthase, gene HQ_1269A, UniProt Q18KP6, EC 2.5.1.41
  sn-glycerol 1-phosphate + (2E,6E,10E)-geranylgeranyl diphosphate = sn-3-O-(geranylgeranyl)glycerol 1-phosphate + diphosphate [RHEA:23404]
  Cofactors: Mg(2+)
  Location: Cytoplasm
  Function: Prenyltransferase that catalyzes the transfer of the geranylgeranyl moiety of geranylgeranyl diphosphate (GGPP) to the C3 hydroxyl of sn-glycerol-1-phosphate (G1P). This reaction is the first ether-bond-formation step in the biosynthesis of archaeal membrane lipids.
  Evidence for the pathway: by sequence model
Member: Digeranylgeranylglyceryl phosphate synthase, gene HQ_1884A, UniProt Q18J00, EC 2.5.1.42
  sn-3-O-(geranylgeranyl)glycerol 1-phosphate + (2E,6E,10E)-geranylgeranyl diphosphate = 2,3-bis-O-(geranylgeranyl)-sn-glycerol 1-phosphate + diphosphate [RHEA:18109]
  Cofactors: Mg(2+)
  Location: Cell membrane; Multi-pass membrane protein
  Function: Prenyltransferase that catalyzes the transfer of the geranylgeranyl moiety of geranylgeranyl diphosphate (GGPP) to the C2 hydroxyl of (S)-3-O-geranylgeranylglyceryl phosphate (GGGP). This reaction is the second ether-bond-formation step in the biosynthesis of archaeal membrane lipids.
  Evidence for the pathway: by sequence model
Member: CDP-archaeol synthase, gene carS (HQ_3230A), UniProt Q18FD0, EC 2.7.7.67
  2,3-bis-O-(geranylgeranyl)-sn-glycerol 1-phosphate + CTP + H(+) = CDP-2,3-bis-O-(geranylgeranyl)-sn-glycerol + diphosphate [RHEA:25690]
  Cofactors: Mg(2+)
  Location: Cell membrane; Multi-pass membrane protein
  Evidence for the pathway: by sequence model
Member: Glycerol-1-phosphate dehydrogenase [NAD(P)+], gene egsA (HQ_1560A), UniProt Q18JW6, EC 1.1.1.261
  sn-glycerol 1-phosphate + NAD(+) = dihydroxyacetone phosphate + NADH + H(+) [RHEA:21412]
  sn-glycerol 1-phosphate + NADP(+) = dihydroxyacetone phosphate + NADPH + H(+) [RHEA:21416]
  Cofactors: Zn(2+)
  Location: Cytoplasm
  Evidence for the pathway: by sequence model

Pathway: glycerophospholipid metabolism (membrane lipid metabolism) in Haloquadratum walsbyi (strain DSM 16790 / HBSQ001).
